Pathway figure: Regulated necrosis: disease relevance and therapeutic opportunities
Paper: Regulated necrosis: disease relevance and therapeutic opportunities. Marcus Conrad, et al. Nat Rev Drug Discov. 2016 May;15(5):348-366. PMC6531857, F1
Text mining of the figure suggests these Homo sapiens genes: TNF, TRADD, TRAF2, RIPK1, TAB1, CYLD, TAB2, IK, ACTD, FADD, IL1A, RIPK3, MLKL
Text mining of the figure suggests these Mus musculus genes: Tnf, Tradd, Traf2, Ripk1, Tab1, Cyld, Tab2, Ik, Fadd, Il1a, Ripk3, Mlkl

Caption: Binding of tumour necrosis factor (TNF) to its cognate receptor TNFR1 triggers the assembly of complex I, which comprises TNFR1, TNFR1-associated death domain (TRADD), receptor-interacting serine/threonine-protein kinase 1 (RIPK1), TNFR-associated factor 2 (TRAF2), cellular inhibitor of apoptosis protein 1/2 (cIAP1/2), and linear ubiquitin chain assembly complex (LUBAC),,. Complex I provides the platform for Lys63-linked ubiquitylation (grey circles) or linear ubiquitylation (green circles) of RIPK1 by cIAP1/2 or LUBAC, respectively. This ubiquitylation is implicated in the decision between nuclear factor-κB (NF-κB) or survival signalling and cell death signalling. Ubiquitylation leads to the recruitment of other factors such as transforming growth factor-β (TGFβ)-activated kinase (TAK1), TAK1-binding protein 1 (TAB1) and TAB2, or NF-κB essential modulator (NEMO) and the inhibitor of the NF-κB kinase-α (IKKα)–IKKβ complex, usually triggering canonical NF-κB signalling. In the presence of cycloheximide (CHX), a translational inhibitor, TNF stimulation leads to the formation of a cytosolic complex IIa in which RIPK1 disappears, whereas TRADD and FAS-associated death domain (FADD) interaction leads to the activation of caspase 8 and effector caspases such as caspase 3 and caspase 7 and apoptotic cell death. With cIAP1/2 inhibitors (SMAC (second mitochondria-derived activator of caspase) mimetics), knockdown of cIAPs,– or inhibition or depletion of TAK1 or NEMO, complex IIb is formed. Complex IIb consists of RIPK1, RIPK3, FADD and caspase 8, and favours RIPK1-kinase-activity-dependent apoptosis. Heteromeric pro-caspase 8–FLICE-like inhibitory protein long isoform (FLIPL) inhibits necroptosis, probably by cleaving RIPK1, RIPK3 and cylindromatosis (CYLD)–. With sufficient expression of RIPK3 and concomitant inhibition or reduced expression of pro-caspase 8 and FLIPL (REF. ), complex IIc (also known as the necrosome) is formed,,. The formation of complex IIc entails the association of RIPK1 and RIPK3 followed by a series of auto-and transphosphorylation events of RIPK1 and RIPK3. Activated RIPK3 phosphorylates and recruits mixed lineage kinase domain-like protein (MLKL),, eventually leading to the formation of a supramolecular protein complex at the plasma membrane and necroptosis–,. SMAC mimetics are being developed to impair survival signalling and to sensitize cells to the triggering of cell death in the context of tumour treatment. Z-VAD-FMK is a bona fide pan-caspase inhibitor. Necrostatin-1 (Nec-1) and the more-specific Nec-1s, Cpd27 (REF. ) and, more recently, a hybrid molecule consisting of Nec-1s and ponatinib called PN10 (REF. ) all inhibit the kinase activity of RIPK1 and thus inhibit necroptotic signalling. Additional necroptosis inhibitors include the RIPK3 inhibitors GSKʹ840, GSKʹ843 and GSKʹ872 (REF. ), as well as the MLKL inhibitors necrosulfonamide (NSA) and compound 1 (REF. ). However, the specificity of these MLKL inhibitors is not restricted to inhibition of MLKL, and their efficacy is probably also due to effects on other steps in the necroptosis pathway. ActD, actinomycin D.
